Organism: Escherichia coli K-12 MG1655
General function: pathogenesis
Specific function: Toxin, which has some hemolytic activity towards mammalian cells. Acts by forming a pore-like structure upon contact with mammalian cells.

Gene Ontology
Function: cytolysis in other organism; extracellular region; hemolysis in other organism; host cell plasma membrane; identical protein binding; integral component of membrane; modulation of apoptotic process in other organism; pathogenesis; periplasmic space

Protein: Hemolysin E, chromosomal (hlyE, b1182, UniProt P77335)